Protein: Syn3 (synapsin III)
Species: Rattus norvegicus
Database: PhosphoSitePlus regulatory sites
Protein type: Vesicle
UniProt: O70441

Modified sites with a known effect (1):
- S404 phosphorylation: VPGASVPsPLRPWGP | process: cell motility, induced | note: neuronal migration and orientation | PMID 25843720
